gamma-glutamyl hercynylcysteine S-oxide synthase
Rhea reaction RHEA:42672

Enzyme classification: EC 1.14.99.50, gamma-glutamyl hercynylcysteine S-oxide synthase
Equation: gamma-L-glutamyl-L-cysteine + hercynine + O2 = gamma-L-glutamyl-hercynylcysteine S-oxide + H2O
Participants:
- gamma-L-glutamyl-L-cysteine [L-γ-glutamyl-L-cysteinate(1−)]: CHEBI:58173; formula C8H13N2O5S, charge -1; SMILES [NH3+][C@@H](CCC(=O)N[C@@H](CS)C(=O)[O-])C(=O)[O-]
- hercynine [Nα,Nα,Nα-trimethyl-L-histidine]: CHEBI:15781; formula C9H15N3O2, charge 0; SMILES C[N+](C)(C)[C@@H](Cc1c[nH]cn1)C(=O)[O-]
- O2 [dioxygen]: CHEBI:15379; formula O2, charge 0; SMILES O=O
- gamma-L-glutamyl-hercynylcysteine S-oxide [Nα-(L-γ-glutamyl)-hercynyl-L-cysteine sulfoxide(1−)]: CHEBI:82703; formula C17H26N5O8S, charge -1; SMILES C[N+](C)(C)[C@@H](Cc1c[nH]c(S(=O)C[C@H](NC(=O)CC[C@H]([NH3+])C(=O)[O-])C(=O)[O-])n1)C(=O)[O-]
- H2O [water]: CHEBI:15377; formula H2O, charge 0; SMILES O
Reaction SMILES (left to right): [NH3+][C@@H](CCC(=O)N[C@@H](CS)C(=O)[O-])C(=O)[O-].C[N+](C)(C)[C@@H](CC1=CNC=N1)C(=O)[O-].O=O>>C[N+](C)(C)[C@@H](CC1=CNC(S(=O)C[C@H](NC(=O)CC[C@H]([NH3+])C(=O)[O-])C(=O)[O-])=N1)C(=O)[O-].[H]O[H]
Status: approved, chemically balanced.
Gene Ontology function: GO:0044875 gamma-glutamyl hercynylcysteine sulfoxide synthase activity
Cross-references: MetaCyc RXN-14430; KEGG R11013

Enzymes curated in Swiss-Prot (4 proteins, 4 organisms):
- Mycolicibacterium smegmatis (strain ATCC 700084 / mc(2)155) (Mycobacterium smegmatis): egtB, Hercynine oxygenase (A0R5N0; experimental; PMID:20420449, PMID:25597398)
- Mycolicibacterium thermoresistibile (strain ATCC 19527 / DSM 44167 / CIP 105390 / JCM 6362 / NCTC 10409 / 316) (Mycobacterium thermoresistibile): egtB, Hercynine oxygenase (G7CFI3; experimental; PMID:25597398)
- Mycobacterium tuberculosis (strain ATCC 25618 / H37Rv): egtB, Hercynine oxygenase (O69671; by similarity)
- Mycobacterium tuberculosis (strain CDC 1551 / Oshkosh): egtB, Hercynine oxygenase (Q7D513; by sequence model)

Literature: PMID:24828577, PMID:25597398, PMID:20420449
